Regulon: RPH1 regulon
Species: Candida glabrata CBS138
Database: YEASTRACT+
Systematic name: CAGL0L11880g
Targets: 3 genes: 0 with DNA binding evidence, 3 with expression evidence, 0 with both
Sign: positive means that the factor raises the gene's expression

RT-PCR - wt vs TF mutant (indirect evidence; PMID 33722894). Strain BG2. Condition: YPD. Genes positively regulated (3):
CDR1, PDH1, PDR1
